# 1-Butanol
KEGG compound C06142
Also called: n-Butanol; Butan-1-ol

Properties:
Formula: C4H10O
Exact mass: 74.0732
Mol weight: 74.12

Reactions:
Butanal + NADH + H+ <=> 1-Butanol + NAD+ (R03544, EC 1.1.1.-)
Butanal + NADPH + H+ <=> 1-Butanol + NADP+ (R03545, EC 1.1.1.-)
1-Butanol + Ferricytochrome c <=> Butanal + Ferrocytochrome c + H+ (R11343, EC 1.1.2.9)
1-Butanol + Quinone <=> Butanal + Hydroquinone (R11344, EC 1.1.5.11)
Butane + NADH + H+ + Oxygen <=> 1-Butanol + NAD+ + H2O (R11448, EC 1.14.13.230)

Pathways:
Butanoate metabolism (map00650)
Metabolic pathways (map01100)
Microbial metabolism in diverse environments (map01120)
Degradation of aromatic compounds (map01220)

Classification:
Lipids > FA  Fatty acyls > FA05 Fatty alcohols

Comment:
Same as: D03200

Cross-references:
PubChem: 8398
ChEBI: 28885
LIPIDMAPS: LMFA05000109
KNApSAcK: C00035814
PDB-CCD: 1BO[PDBj]
J-GLOBAL: J2.374D
